Regulon: ArgR regulon
Species: Chlorobium phaeobacteroides DSM 266
Database: RegPrecise 3
Biological process: Arginine biosynthesis
Effector: Arginine
Regulator family: ArgR
Regulator locus tag: Cpha266_1324
Regulog: ArgR - Chlorobiales
Regulator type: Transcription factor
Regulation mode: repressor (activator)
Size: 6 genes in 1 operons
Method: comparative genomics reconstruction; positions are relative to the first gene's start codon

Regulated operons:
Operon argC-argJ-argB-argF-argR-argG
  Sites: TGGATATTTATTCA at -127 (score 5.2); TGAATTTATTTTCG at -24 (score 4.3)
  argC (Cpha266_1320): N-acetyl-gamma-glutamyl-phosphate reductase (EC 1.2.1.38)
  argJ (Cpha266_1321): Glutamate N-acetyltransferase (EC 2.3.1.35) / N-acetylglutamate synthase (EC 2.3.1.1)
  argB (Cpha266_1322): Acetylglutamate kinase (EC 2.7.2.8)
  argF (Cpha266_1323): Ornithine carbamoyltransferase (EC 2.1.3.3)
  argR (Cpha266_1324): Arginine metabolism transcriptional regulator ArgR, ArgR family
  argG (Cpha266_1325): Argininosuccinate synthase (EC 6.3.4.5)
